Inositol Phosphate Metabolism in Homo sapiens
Subsystem of Bordbar2011_TissueSpecific-Adipocyte_MetabolicNetwork (BioModels MODEL1111070000), a genome-scale metabolic model of Homo sapiens. It holds 2 reactions and 3 genes.

reaction | equation | compartment | EC | gene rule | PMID
MI1PS: myo-Inositol-1-phosphate synthase | D-Glucose 6-phosphate -> 1D-myo-Inositol 1-phosphate | cytoplasm | 5.5.1.4 | NM_016368.3 | -
MI1PP: myo-inositol 1-phosphatase | H2O + 1D-myo-Inositol 1-phosphate -> myo-Inositol + Phosphate | cytoplasm | 3.1.3.25 | NM_014214.1 or NM_005536.2 | -

Genes: NM_014214.1, NM_005536.2, NM_016368.3